Fatty acid elongation (pathway)

ModelSEED model template for archaea, version 6. Each reaction is followed by the functional roles that bring it into a model.

NADP + Palmitoyl-CoA <=> NADPH + H+ + (2E)-Hexadecenoyl-CoA (rxn00945; conditional)
H2O + Palmitoyl-CoA => CoA + H+ + Palmitate (rxn00943; conditional)
  requires: Acyl-CoA thioesterase II (EC 3.1.2.-)
NADP + Octanoyl-CoA <=> NADPH + H+ + (2E)-Octenoyl-CoA (rxn02678; conditional)
NADP + Lauroyl-CoA <=> NADPH + H+ + (2E)-Dodecenoyl-CoA (rxn02719; conditional)
NADP + Myristoyl-CoA <=> NADPH + H+ + (2E)-Tetradecenoyl-CoA (rxn02802; conditional)
NADP + Decanoyl-CoA <=> NADPH + H+ + (2E)-Decenoyl-CoA (rxn03252; conditional)
NADPH + H+ + (2E)-Hexenoyl-CoA <=> NADP + Hexanoyl-CoA (rxn04793; conditional)
Acetyl-CoA + Acyl-CoA => CoA + 3-Oxoacyl-CoA (rxn05831; conditional)
NAD + (S)-3-Hydroxyacyl-CoA <=> NADH + H+ + 3-Oxoacyl-CoA (rxn06037; conditional)
NADP + (R)-3-Hydroxyacyl-CoA <=> NADPH + H+ + 3-Oxoacyl-CoA (rxn06038; conditional)
(S)-3-Hydroxyacyl-CoA <=> H2O + trans-2-Enoyl-CoA (rxn06216; conditional)